Rps27l: innate immunity interactions
Curated in InnateDB. Organism: Mus musculus.

- Eed interacts with Rps27l (physical association). coimmunoprecipitation, stem cell, embryo, PMID 24457600; affinity chromatography technology, PMID 24457600